eicosanoyl-ACP (cpd15930) in ModelSEED biochemistry

formula C31H59N2O8PRS, charge -1, mass 651.0

BiGG arachACP

Formed in:
- ACP + arachidyl coenzyme A <=> CoA + H+ + eicosanoyl-ACP (rxn10759)
Consumed in:
- 10 NADPH + 14 H+ + 2 Malonyl-CoA + 2 D-methylmalonyl-CoA + eicosanoyl-ACP <=> 5 H2O + 10 NADP + 4 CoA + 2 CO2 + phthiocerol precursor bound ACP (rxn10723)
- NADPH + H+ + Malonyl-acyl-carrierprotein- + eicosanoyl-ACP <=> H2O + NADP + CO2 + ACP + cis-19-docosanoyl-ACP (rxn13433)
- NADH + NADPH + 2 H+ + Malonyl-acyl-carrierprotein- + eicosanoyl-ACP <=> H2O + NAD + NADP + CO2 + ACP + docosanoyl-ACP (rxn13451)